A biochemical reaction

Equation
Riboflavin + H2O <=> Ribitol + Lumichrome

Compounds
  H2O (C00001, H2O)
  Riboflavin (C00255, C17H20N4O6)
  Ribitol (C00474, C5H12O5)
  Lumichrome (C01727, C12H10N4O2)

Substrate-product pairs
  Riboflavin / Ribitol (RC00591)
  Riboflavin / Lumichrome (RC03201)

Pathways
  Riboflavin metabolism (map00740)

This reaction is riboflavin hydrolase.
KEGG reaction R01732

Enzymes
  riboflavinase (EC 3.5.99.1)

Cross-references
  RHEA: 11411
